Organism: Homo sapiens
Source: CellPhoneDB, receptor class

Members (47):
1. CD27, CD44, CD74, CSF2RA, CSF2RB, CSF3R, EPOR, FLT3, IL10RA, IL10RB, IL11RA, IL12RB1, IL12RB2, IL13RA1, IL13RA2, IL15RA, IL17RA, IL17RB, IL17RC, IL17RE, IL18R1, IL18RAP, IL1R1, IL1R2, IL1RAP, IL1RAPL1, IL1RL1, IL1RL2, IL20RA, IL20RB, IL21R, IL22RA1, IL23R, IL27RA, IL2RA, IL2RB, IL2RG, IL3RA, IL4R, IL5RA, IL6R, IL6ST, IL7R, IL9R, LIFR, MPL, OSMR

Category: cytokine_receptor